Caption: Schematic illustrating of regulation of mechanical stimulation-induced collagen expression through integrins. Integrins including integrin β1 bind to the ECM, transmit mechanical stimulation intracellularly, and activate ILK to phosphorylate AKT. AKT induces the mTOR pathway which leads to phosphorylation of S6 and 4E-BP. These events result in stimulation of collagen synthesis.
Paper: β1 integrin, ILK and mTOR regulate collagen synthesis in mechanically loaded tendon cells. Rouhollah Mousavizadeh, et al. Sci Rep. 2020;10:12644. PMC7387456, F6
Pathway figure: Schematic illustrating of regulation of mechanical stimulation-induced collagen expression through integrins
